TPX2
Type: protein
Organism: Homo sapiens
Identifier: Q9ULW0
Protein name: Targeting protein for Xklp2

Curated causal relations that act on it:
1. AURKA (Aurora kinase A) up-regulates the activity of TPX2 by phosphorylation at Ser121 (PAQPQRRsLRLSAQK), Ser125 (QRRSLRLsAQKDLEQ).
  Evidence (PMID 26240182; Homo sapiens, HeLa cell): Here we show that TPX2, a microtubule-bundling protein and activator of Aurora A, plays an important role. TPX2 was phosphorylated by Aurora A during mitosis. Its phospho-null mutant caused short metaphase spindles coupled with low microtubule flux rate. Interestingly, phosphorylation of TPX2 regulated its interaction with CLASP1 but not Kif2a. This suggests that TPX2 phosphorylation positively regulates the function of CLASP1.  This is in accord with a phosphoproteomics study that identified S121 and S125 as potential phosphorylation sites for Aurora A in mitotic HeLa cells
2. CDK5 (Cyclin-dependent kinase 5) stabilizes TPX2 by phosphorylation at Ser486 (LPITVPKsPAFALKN).
  Evidence (PMID 31272499; Homo sapiens, hepatobiliary carcinoma cell): CDK5-mediated phosphorylation and stabilization of TPX2 promotes hepatocellular tumorigenesis
3. CDK1 (Cyclin-dependent kinase 1) down-regulates the activity of TPX2 by phosphorylation at Thr72 (NLQQAIVtPLKPVDN).
  Evidence (PMID 25688093; in vitro): In this study, we characterize the phosphorylation of threonine 72 (Thr(72)) in human TPX2, a residue highly conserved across species. We find that Cdk1/2 phosphorylate TPX2 in vitro and in vivo.  Endogenous TPX2 phosphorylated at Thr(72) does not associate with the mitotic spindle. Furthermore, ectopic GFP-TPX2 T72A preferentially concentrates on the spindle
4. CDK2 (Cyclin-dependent kinase 2) down-regulates the activity of TPX2 by phosphorylation at Thr72 (NLQQAIVtPLKPVDN).
  Evidence (PMID 25688093; in vitro): In this study, we characterize the phosphorylation of threonine 72 (Thr(72)) in human TPX2, a residue highly conserved across species. We find that Cdk1/2 phosphorylate TPX2 in vitro and in vivo.  Endogenous TPX2 phosphorylated at Thr(72) does not associate with the mitotic spindle. Furthermore, ectopic GFP-TPX2 T72A preferentially concentrates on the spindle